# RYa
Organism: Drosophila melanogaster
Protein name: RYamide neuropeptides

Receptors in cell-cell communication lists:
RYa-R (RYamide receptor): listed by FlyPhoneDB, FlyPhoneDB2; other; high rank; annotation